Reaction class: C1y-C2y:*-*:C1z+C1z+N1x-C1z+C2y+N1x; C1z-C2y:O1a-*:C1x+C1y+C7a-C1x+C2y+C7a
KEGG reaction class RC01609 (atom-type changes at the reaction centre, the different atoms and the matched atoms)

[Substrate-product pairs]
- 16-Methoxy-2,3-dihydro-3-hydroxytabersonine / 16-Methoxytabersonine

[Reactions]
- 16-Methoxytabersonine + H2O <=> 16-Methoxy-2,3-dihydro-3-hydroxytabersonine (R05856)
